BMAs-derived adipocytokines regulate behavior of metastatic breast cancer cells in the bone marrow
Bone Marrow Adipocytes, Adipocytokines, and Breast Cancer Cells: Novel Implications in Bone Metastasis of Breast Cancer. Chang Liu, et al. Front Oncol. 2020;10:561595. PMC7566900, F2

BMAs-derived adipocytokines regulate behavior of metastatic breast cancer cells in the bone marrow. A few adipocytokines act on their corresponding receptors on breast cancer cell and affect downstream signaling pathways. Specifically, leptin binds its receptor on the breast cancer cell, Ob-R, and stimulates the JAK/SATA3 and PI3K/Akt signaling pathway. Moreover, leptin has activation effects in ERα and HER2 independent of their ligands. Adiponectin is recognized by its receptor Adipo-R on the breast cancer cell, and two signaling pathway PI3K/Akt and MAPK/ERK are regulated by adiponectin. TNF-α induces signaling cascades in cancer cells mediated by its receptor TNFR, including MAPK/ERK and NF-κB activation. IL-1β upregulates NF-κB and CREB activation via its receptor IL-1R. IL-6 binds its receptor IL-6R, and resistin binds its receptor TLR4 or CAP1. Both of them stimulates the JAK/SATA3 signaling pathway. FABP4 enhances three different signaling pathway: JAK/SATA3, PI3K/Akt, and MAPK/ERK after its internalization by breast cancer cell. Visfatin binds an unknown receptor on the breast cancer cell, and stimulates the MAPK/ERK and Notch signaling pathway. Chemerin upregulates RhoA/ROCK activation via its receptor CMKLR1. Eventually, these adipocytokines stimulate different signaling pathways including JAK/SATA3, PI3K/Akt, MAPK/ERK, NF-κB, CREB, Notch, RhoA/ROCK, ERα, and HER2 to promote target genes expression and regulate different tumor biological processes such as proliferation, EMT, stemness, and angiogenesis.

Possible Homo sapiens genes, matched automatically to the figure's text: IL16, RHOA, TLR4, CAP1, CMKLR1, FABP4
